Enzyme: Camk4
Organism: Rattus norvegicus
Source: iPTMnet
Note: the organism is that of the substrates

Substrates (phosphorylation sites) (2):
- Camk4 (calcium/calmodulin-dependent protein kinase IV): S332 (UniProt); PMID 8636117
- Nos1 (nitric oxide synthase 1): S847 (RLIMS-P); PMID 10400690
